#; yngJIHGFE

Organism: Bacillus subtilis 168
Source: DBTBS 4.1

Genes; Synonyms; Direction; Genome position; function, COG ID and conserved groups, where given
yngJ; -; 1956218..1957360; COG1960I; x0639-BAC
yngI; -; 1954525..1956174; COG0318IQ; yngI-BAC
yngH; -; 1953181..1954515; COG4770I
yngG; -; 1952031..1952930; COG0119E; mvaB-BAC
yngF; -; 1951228..1952010; COG1024I
yngE; -; 1949682..1951217; COG4799I; yngE-BAC
Operon evidence: Genome analysis
Reference: Eichenberger P, et al. (2003)
Comments:
Binding factor
Regulation; Location; Absolute position; Binding seq.(cis-element); Experimental evidence
SigE; Promoter; -38:+11; 1957373..1957421; CAGGGAATGATTATAGAACTCGCCTAATAGGATGTTACAAAGATGTGAA
Eichenberger P, et al. (2003): AR, 5'-RACE-PCR
Terminator sequence; Absolute position; Position from stop codon; Free energy [kcal/mol]
Downstream of
ACTTAGGAGCGCAAAAAAAGCGCTCCTTTATATATTTACAA >>>>>>> <<<<<<<
yngE
